MNXR104685: Triacylglycerol acylhydrolase (18:1(11Z)/18:1(11Z)/18:1(11Z))

Reaction: (9Z)-octadecenoate (MNXM1364393) + 1,2-Diacyl-sn-glycerol (1,2-di-(11Z)-octadecenoyl, 18:1(11Z)/18:1(11Z)) (MNXM145577) = TG(18:1(11Z)/18:1(11Z)/18:1(11Z)) (MNXM146241) + H2O (WATER)
Not balanced or not checked.
Compounds:
- (9Z)-octadecenoate (MNXM1364393; chebi:30823), C18H33O2, charge -1, SMILES CCCCCCCC/C=C\CCCCCCCC(=O)[O-]
- 1,2-Diacyl-sn-glycerol (1,2-di-(11Z)-octadecenoyl, 18:1(11Z)/18:1(11Z)) (MNXM145577; biggM:12dgr18111Z18111Z)
- TG(18:1(11Z)/18:1(11Z)/18:1(11Z)) (MNXM146241; chebi:171447), C57H104O6, charge 0, SMILES CCCCCC/C=C\CCCCCCCCCC(=O)OCC(COC(=O)CCCCCCCCC/C=C\CCCCCC)OC(=O)CCCCCCCCC/C=C\CCCCCC
- H2O (WATER; mnx:WATER), H2O, charge 0, SMILES [H]O[H]

The same reaction in each source database:
- BiGG TAGAH18111Z18111Z18111Z (Triacylglycerol acylhydrolase (18:1(11Z)/18:1(11Z)/18:1(11Z))): H+ + Octadecenoate (n-C18:1) + 1,2-Diacyl-sn-glycerol (1,2-di-(11Z)-octadecenoyl, 18:1(11Z)/18:1(11Z)) = H2O H2O + Triacylglycerol (18:1(11Z)/18:1(11Z)/18:1(11Z))
